Organism: Homo sapiens

Ligands in cell-cell communication lists:
EFNB2 (Ephrin-B2): listed by NicheNet v2
EFNB3 (Ephrin-B3): listed by NicheNet v2

Receptor: C19orf38